Phosphorylation in ferroptosis-related proteins
Post-translational modifications in ferroptosis: mechanisms and therapeutic potential. Xiaoting Xie, et al. Int J Biol Sci. 2026;22(4). PMC12905584, F2

The phosphorylation in ferroptosis-related proteins. a. Phosphorylation in AMPK-Related Pathways AMPK is a trimeric complex composed of an α catalytic subunit and β and γ regulatory subunits. Stress conditions such as low ATP levels and hypoxia can activate AMPK, enabling it to phosphorylate downstream proteins for regulatory purposes. ACC is involved in fatty acid oxidation and synthesis. AMPK can phosphorylate the T79 site of ACC, rendering it inactive and thereby reducing lipid deposition. Liraglutide can enhance this process. In contrast, PRKCQ-mediated phosphorylation of HPCAL1 at the Thr149 site can activate the autophagic degradation of CDH2. AMPK-mediated phosphorylation of BECN1 at Ser90/93/96 directly blocks system Xc- by binding to SLC7A11, thereby inhibiting the uptake of Cys and enhancing ferroptosis. SIRT3 positively regulates AMPK; activation of SIRT3 depletes the activation of the AMPK-mTOR pathway, thereby inhibiting autophagy. AMPK phosphorylates UMPS at Ser214, which in turn promotes cell resistance to ferroptosis mediated by DHODH. b. Ferritin Autophagy-Related Phosphorylation ATM phosphorylates NCOA4, which dominates the intracellular free iron by promoting the interaction between NCOA4 and ferritin, thereby maintaining ferritinophagy. Meanwhile, the IL-6/STAT3 signaling pathway can upregulate the expression of NCOA4. c. Phosphorylation Related to ACSL4 Phosphorylation of ACSL4 by PKCβII can promote ferroptosis induced by LPO. In contrast, LHPP interacts with AKT, thereby inhibiting AKT phosphorylation and, consequently, the phosphorylation of ACSL4 at the T624 site. This allows ACSL4 to escape phosphorylation-dependent protein degradation, promoting the accumulation of LPO and ferroptosis. d. Phosphorylation Related to Nrf2-SLC7A11-GPX4 DNA damage-induced ATR can activate the phosphorylation of USP20 at Ser132 and Ser368, thereby enhancing the stability of SLC7A11. SFN activates the Nrf2 signaling pathway and its downstream targets, enhancing cellular autophagy. Nrf2-dependent autophagy activation disrupts the binding of SLC7A11 to BECN1 phosphorylated at the S93 site and increases the membrane translocation of SLC7A11 to counteract ferroptosis

Candidate Homo sapiens genes, from OCR of the figure and alias matching: MTOR, USP20, SLC7A11, BECN1, LHPP, SFN, ACSL4, PRKCQ, HPCAL1, GPX4, CDH2, SIRT3, UMPS, STAT3, ATM, DHODH, LPO, NCOA4
